MNXR159545: METHYLASPARTATE-MUTASE-RXN

Reaction: Threo-3-methyl-L-aspartate(1-) (MNXM1094157) = L-glutamate (MNXM741173)
Not balanced or not checked.
Compounds:
- Threo-3-methyl-L-aspartate(1-) (MNXM1094157; biggM:t3mlasp)
- L-glutamate (MNXM741173; chebi:29985), C5H8NO4, charge -1, SMILES [NH3+][C@@H](CCC(=O)[O-])C(=O)[O-]

The same reaction in each source database:
- BiGG MASMU (METHYLASPARTATE-MUTASE-RXN): Threo-3-methyl-L-aspartate(1-) = L-Glutamate
